Reaction: Deoxymyxol <=> (2'S)-Deoxymyxol 2'-(2,4-di-O-methyl-alpha-L-fucoside)
KEGG reaction R07553

Equation
Deoxymyxol <=> (2'S)-Deoxymyxol 2'-(2,4-di-O-methyl-alpha-L-fucoside)

Compounds
Deoxymyxol (C15933, C40H56O2)
(2'S)-Deoxymyxol 2'-(2,4-di-O-methyl-alpha-L-fucoside) (C15935, C48H70O6)

Substrate-product pairs
Deoxymyxol / (2'S)-Deoxymyxol 2'-(2,4-di-O-methyl-alpha-L-fucoside) (RC00397)

Comment
see R07852
multi-step reaction
fucose transferase(crtX-like)
methyl transferase(crtF-like)
dimethyl-fucose transferase(crtX-like)
